Nigrostriatal, mesocortical, and mesolimbic pathways
The neurobiology of methamphetamine induced psychosis. Jennifer H. Hsieh, et al. Front Hum Neurosci. 2014;8:537. PMC4105632, Figure 1

Nigrostriatal, mesocortical, and mesolimbic pathways. When cortical neurons activate the NMDA receptors on neurons of the direct pathway (red) in the striatum, striatal neurons are primed to send GABA signals to the SNr/GPi, which would inhibit the tonic GABA to the thalamus, allow glutamate signals to fire in the cortex, and further activate cortical neurons. The indirect pathway (blue) is primed when cortical neurons activate the NMDA receptors on the striatal neurons that express D2 receptors, which would send inhibitory signals to the globus pallidus externa (GPe), reduce GABA signaling to the STN, and stimulate the SNr/GPi to enhance GABA inhibiting of thalamocortical signaling. The mesolimbic pathway (green) consist of dopaminergic projections from the VTA to the NAcc, which sends inhibitory signals to the SNr/GPi. The mesocortical pathway (orange) consists of dopaminergic projections from the VTA to the cortex, innervating both pyramidal and non-pyramidal neurons which express D1 receptors. Reciprocal pathways (purple) from the cortex to the VTA and NAcc provide cortical feedback to subcortical structures. CTX, cortex; GABA, gamma-aminobutyric acid; NMDA, N-methyl-D-aspartate; GPe, globus pallidus externa; SNr, substantia nigra pars reticulata; GPi, globus pallidus interna; TH, thalamus; STN, sub thalamic nucleus; NAcc, nucleus accumbens core; VTA, ventral tegmental area. Round structures indicate dopamine cell bodies; star shaped structures indicate GABA cell bodies; triangular structures indicate glutamate cell bodies.

Text mining of the figure suggests these Homo sapiens genes: SST, TH, GPI
